# Plcb1 (phospholipase C beta 1)

Organism: Rattus norvegicus
Source: PhosphoSitePlus regulatory sites

Modified sites with a known effect (1):
- S887 phosphorylation: HSQPAPGsVKAPAKT | function: activity, inhibited | PMID 11278470

Protein type: Carbohydrate Metabolism - inositol phosphate; EC 3.1.4.11; Phospholipase
UniProt: P10687
